# FMN regulon

Organism: Bacillus cereus ATCC 14579
Source: RegPrecise 3
Regulator type: RNA regulatory element
Size: 5 genes in 2 operons
Method: comparative genomics reconstruction; positions are relative to the first gene's start codon

Regulated operons:
- ribU. Element: TCTATCTTCGGGGCA... at -322 (score 120.3). Genes: ribU (BC1482): Substrate-specific component RibU of riboflavin ECF transporter.
- ribD-ribE-ribBA-ribH. Element: GCATCCTTCGGGGTC... at -421 (score 116.5). Genes: ribD (BC4109): Diaminohydroxyphosphoribosylaminopyrimidine deaminase (EC 3.5.4.26) / 5-amino-6-(5-phosphoribosylamino)uracil reductase (EC 1.1.1.193); ribE (BC4110): Riboflavin synthase alpha chain (EC 2.5.1.9); ribBA (BC4111): 3,4-dihydroxy-2-butanone 4-phosphate synthase / GTP cyclohydrolase II (EC 3.5.4.25); ribH (BC4112): 6,7-dimethyl-8-ribityllumazine synthase (EC 2.5.1.9).

Biological process: Riboflavin biosynthesis
Effector: Flavin mononucleotide
Regulator family: RF00050
Regulog: FMN - Bacillales
